One subsystem of RECON1, a genome-scale metabolic model of Homo sapiens: 8 reactions and 3 genes.

1. Itaconate--CoA ligase (GDP-forming), mitochondrial, EC 6.2.1.4
   CoA + GTP + Itaconate ⇌ GDP + Itaconyl CoA + Phosphate  (mitochondria)
   Genes: SUCLG2 and SUCLG1

2. L-Citramalyl-CoA hydro-lyase, mitochondrial, EC 4.2.1.56
   H2O + Itaconyl CoA ⇌ L-Citramalyl-CoA  (mitochondria)

3. L-Citramalyl-CoA pyruvate-lyase, EC 4.1.3.25
   L-Citramalyl-CoA → Acetyl-CoA + Pyruvate  (mitochondria)

4. Methylglutaconase, mitochondrial
   L-Citramalyl-CoA ⇌ H2O + Mesaconyl-CoA  (mitochondria)

5. Mesaconyl-CoA pyruvate-lyase
   H2O + Mesaconyl-CoA → Acetyl-CoA + Pyruvate  (mitochondria)

6. Mesaconate--CoA ligase (ADP-forming), mitochondrial
   ATP + CoA + Mesaconate;(E)-2-Methyl-2-butenedioic acid ⇌ ADP + Mesaconyl-CoA + Phosphate  (mitochondria)
   Genes: SUCLG1 and SUCLA2

7. Mesaconate--CoA ligase (GDP-forming)
   CoA + GTP + Mesaconate;(E)-2-Methyl-2-butenedioic acid ⇌ GDP + Mesaconyl-CoA + Phosphate  (mitochondria)
   Genes: SUCLG2 and SUCLG1

8. Itaconate  CoA ligase  ADP forming   mitochondrial, EC 6.2.1.5
   ATP + CoA + Itaconate ⇌ ADP + Itaconyl CoA + Phosphate  (mitochondria)
   Genes: SUCLA2 and SUCLG1

Subsystem: C5-Branched dibasic acid metabolism